Organism: Yersinia pestis bv. Antiqua (strain Nepal516)

Sub-pathway: XMP from xanthine
Step 1 of 1: Xanthine-guanine phosphoribosyltransferase, gene gpt (YPN_0868), UniProt Q1CLD0, EC 2.4.2.-, 2.4.2.22
  guanine + 5-phospho-alpha-D-ribose 1-diphosphate => GMP + diphosphate [RHEA:25424]
  xanthine + 5-phospho-alpha-D-ribose 1-diphosphate => XMP + diphosphate [RHEA:10800]
  hypoxanthine + 5-phospho-alpha-D-ribose 1-diphosphate => IMP + diphosphate [RHEA:17973]
  Cofactors: Mg(2+)
  Location: Cell inner membrane; Peripheral membrane protein
  Evidence for the pathway: by sequence model

Pathway: XMP biosynthesis via salvage pathway (purine metabolism) in Yersinia pestis bv. Antiqua (strain Nepal516).
